SO4468 regulon
Shewanella sp MR-4, RegPrecise 3

Regulator family: TetR
Regulator locus tag: Shewmr4_0261
Regulog: SO4468 - Shewanellaceae
Regulator type: Transcription factor
Regulation mode: repressor
Size: 2 genes in 2 operons
Method: comparative genomics reconstruction; positions are relative to the first gene's start codon

Regulated operons:
- SO4468. Site: CTAGACGACTGGTCTAATTT at -38 (score 5.6). Genes: SO4468 (Shewmr4_0261): Transcriptional regulator, TetR family.
- SO4469. Site: CTAGACGACTGGTCTACTAA at -51 (score 6). Genes: SO4469 (Shewmr4_0260): Alcohol dehydrogenase, iron-containing.
